MNXR152852: Trans-aconitate methyltransferase

Reaction: S-adenosyl-L-homocysteine (MNXM1102167) + E-3-carboxy-2-pentenedioate 6-methyl ester (MNXM735058) = S-adenosyl-L-methionine (MNXM1363767) + trans-aconitate (MNXM728255)
Mass and charge balanced.
Compounds:
- S-adenosyl-L-homocysteine (MNXM1102167; chebi:57856), C14H20N6O5S, charge 0, SMILES NC1=NC=NC2=C1N=CN2[C@@H]1O[C@H](CSCC[C@H]([NH3+])C(=O)[O-])[C@@H](O)[C@H]1O
- E-3-carboxy-2-pentenedioate 6-methyl ester (MNXM735058; biggM:aconm), C7H6O6, charge -2, SMILES COC(=O)C(=CC(=O)[O-])CC(=O)[O-]
- S-adenosyl-L-methionine (MNXM1363767; chebi:59789), C15H23N6O5S, charge 1, SMILES C[S+](CC[C@H]([NH3+])C(=O)[O-])C[C@H]1O[C@@H](N2C=NC3=C2N=CN=C3N)[C@H](O)[C@@H]1O
- trans-aconitate (MNXM728255; chebi:15708), C6H3O6, charge -3, SMILES O=C([O-])/C=C(\CC(=O)[O-])C(=O)[O-]
EC numbers: 2.1.1.144 (trans-aconitate 2-methyltransferase)

The same reaction in each source database:
- BiGG ACONMT (Trans-aconitate methyltransferase): E-3-carboxy-2-pentenedioate 6-methyl ester + S-Adenosyl-L-homocysteine = Trans-Aconitate + S-Adenosyl-L-methionine
